MNXR149020: 5-Hydroxyindoleacetaldehyde:oxygen oxidoreductase

Reaction: (5-hydroxyindol-3-yl)acetaldehyde (MNXM1057) + O2 (MNXM735438) + H2O (WATER) = H(+) (MNXM1) + (5-hydroxyindol-3-yl)acetate (MNXM732179) + H2O2 (MNXM732620)
Mass and charge balanced.
Compounds:
- (5-hydroxyindol-3-yl)acetaldehyde (MNXM1057; chebi:50157), C10H9NO2, charge 0, SMILES O=CCC1=CNC2=CC=C(O)C=C12
- O2 (MNXM735438; chebi:15379), O2, charge 0, SMILES O=O
- H2O (WATER; mnx:WATER), H2O, charge 0, SMILES [H]O[H]
- H(+) (MNXM1; mnx:PROTON), H, charge 1, SMILES [H+]
- (5-hydroxyindol-3-yl)acetate (MNXM732179; chebi:62622), C10H8NO3, charge -1, SMILES O=C([O-])CC1=CNC2=C1C=C(O)C=C2
- H2O2 (MNXM732620; chebi:16240), H2O2, charge 0, SMILES [H]OO[H]
EC numbers: 1.2.3.1 (aldehyde oxidase)

The same reaction in each source database:
- BiGG 5HOXINDACTO2OX (5-Hydroxyindoleacetaldehyde:oxygen oxidoreductase): H+ + Hydrogen peroxide + 5-Hydroxyindoleacetate = H2O H2O + O2 O2 + 5-Hydroxyindoleacetaldehyde
- KEGG R04904 (5-hydroxyindoleacetaldehyde:oxygen oxidoreductase): 5-Hydroxyindoleacetaldehyde + Oxygen + H2O <=> 5-Hydroxyindoleacetate + Hydrogen peroxide
- ModelSEED rxn11631 (5-hydroxyindoleacetaldehyde:oxygen oxidoreductase; R04904): H2O + O2 + 5-Hydroxyindoleacetaldehyde = H2O2 + H+ + 5-Hydroxyindoleacetate
- ModelSEED rxn33775 (5-hydroxyindoleacetaldehyde:oxygen oxidoreductase; rxn850_m): H2O + O2 + 5-Hydroxyindoleacetaldehyde = H2O2 + H+ + 5-Hydroxyindoleacetate
- ModelSEED rxn33777 (5-hydroxyindoleacetaldehyde:oxygen oxidoreductase; rxn850_p): H2O + O2 + 5-Hydroxyindoleacetaldehyde = H2O2 + H+ + 5-Hydroxyindoleacetate
- VMH 5HOXINDACTO2OX: Water + O2 + (5-hydroxyindol-3-yl)acetaldehyde => Hydrogen peroxide + h + 5-Hydroxyindoleacetate
